Organism: Pseudomonas aeruginosa PAO1
Location: Cytoplasmic
General function: terpene catabolic process

Gene Ontology:
Process: terpene catabolic process

Protein: expressed protein with apparent function in citronellol catabolism (atuA, PA2886)